Selenocysteinyl-tRNA(Sec) biosynthesis in Coprothermobacter proteolyticus (strain ATCC 35245 / DSM 5265 / OCM 4 / BT)

Class: Aminoacyl-tRNA biosynthesis

Sub-pathway: L-seryl-tRNA(Sec) from L-serine and tRNA(Sec)
Step 1 of 1: Serine--tRNA ligase, gene serS (COPRO5265_0687), UniProt B5Y8D8, EC 6.1.1.11
  tRNA(Ser) + L-serine + ATP = L-seryl-tRNA(Ser) + AMP + diphosphate + H(+) [RHEA:12292]
  tRNA(Sec) + L-serine + ATP = L-seryl-tRNA(Sec) + AMP + diphosphate + H(+) [RHEA:42580]
  Location: Cytoplasm
  Evidence for the pathway: by sequence model
